Curated chemical-gene interactions, Comparative Toxicogenomics Database
Organism: Rattus norvegicus

Effects on cell and tissue processes:
- [Triclosan affects metabolic process] which results in decreased abundance of the compound, in Cecum (PMID 38052405)

Compound: 2-deoxyglucose-6-phosphate (MeSH C015785)
